# EP300-ESR1-NCOA1 complex

Organism: Homo sapiens
Source: CORUM
Cell line: MCF-7 cells; HEK293 cells
Purification: coimmunoprecipitation; far western blotting; gst pull down
Reference: PMID 8876171

NCOA1 (ERAP160) directly interacts with ESR1 and associates with EP300 in vivo in rabbit reticulocyte lysates. Formation of the complex depends on the presence of ESR1 agonist estradiol (E2).

Subunits (3):
- EP300 (EP300 lysine acetyltransferase): Histone acetyltransferase p300
- ESR1 (estrogen receptor 1): Estrogen receptor
- NCOA1 (nuclear receptor coactivator 1): Nuclear receptor coactivator 1

Functions: nucleus; response to estradiol; cellular response to hormone stimulus; positive regulation of DNA-templated transcription
Drugs: Using luciferase reporter gene experiments in CV-1 cells, it was shown that estradiol (E2) increases the activity of the EP300-ESR1-NCOA1 complex and tamoxifen inhibits complex activity (PMID: 8876171).
